Glyoxylate Metabolism in Shigella flexneri 2a str. 2457T
Subsystem of iS_1188, a genome-scale metabolic model of Shigella flexneri 2a str. 2457T. It holds 4 reactions and 4 genes.

1. Glyoxalate carboligase, EC 4.1.1.47
   2 Glyoxylate + H+ => 2-Hydroxy-3-oxopropanoate + CO2  (cytosol)
   Genes: gcl
   Rhea 10138, 10139; KEGG R00013; MetaNetX MNXR100303

2. Glycolate dehydrogenase (NAD), EC 1.1.1.79, 1.1.1.26, 1.1.1.29
   Glyoxylate + H+ + NADH => Glycolate + NAD+  (cytosol)
   Genes: yiaE or ghrA
   Rhea 18231, 18230; KEGG R00717; MetaNetX MNXR100331

3. Glycolate dehydrogenase (NADP), EC 1.1.1.79
   Glyoxylate + H+ + NADPH => Glycolate + NADP+  (cytosol)
   Genes: ghrA or yiaE
   Rhea 10995, 10994; KEGG R00465; MetaNetX MNXR100332

4. Glycerate kinase, EC 2.7.1.31
   ATP + (R)-Glycerate => 3-Phospho-D-glycerate + ADP + H+  (cytosol)
   Genes: yhaD
   Rhea 23518, 23519; KEGG R01514; MetaNetX MNXR100328